Pathway: S-adenosyl-L-methionine biosynthesis
Organism: Mycobacterium bovis (strain BCG / Pasteur 1173P2)

Class: Amino-acid biosynthesis

Sub-pathway: S-adenosyl-L-methionine from L-methionine
Step 1 of 1: S-adenosylmethionine synthase, gene metK (BCG_1453), UniProt A1KII1, EC 2.5.1.6
  L-methionine + ATP + H2O = S-adenosyl-L-methionine + phosphate + diphosphate [RHEA:21080]
  Cofactors: Mg(2+), K(+)
  Location: Cytoplasm
  Function: Catalyzes the formation of S-adenosylmethionine (AdoMet) from methionine and ATP. The overall synthetic reaction is composed of two sequential steps, AdoMet formation and the subsequent tripolyphosphate hydrolysis which occurs prior to release of AdoMet from the enzyme.
  Evidence for the pathway: by sequence model
